SynGO synapse annotation of Syt4
GO-CAM causal activity model. Organism: Mus musculus.
Rationale: In the light of controversial reports on the localization and function of mammalian syt4, Zhang et al attempt to determine the protein subcellular localization in peptidergic nerve terminals of mouse. Zhang et al determine the expression pattern of the protein in cortex, cerebellum, hippocampus, striatum and pituitary gland and find high abundance of the protein in posterior and anterior pituitary - neuro- and adenohypophysis, respectively. In addition, the specificity of the antibody for immunoblotting is verified by protein extracts from syt-4 KO animals (fig. 1A and B). The authors perform immuno-organelle isolation of vesicles from rat anterior and posterior pituitary (rat is preferred over mouse in order to obtain more material) using synaptophysin and synaptotagmin I antibodies and observe co-enrichment of synaptotagmin IV with synaptophysin and syt I-positive vesicles (Fig 1), suggesting that the protein is localized to both microvesicles and dense-core vesicles. These findings are supported by immunogold EM analysis which reveals synaptotagmin 4 association with microvesicles and DCVs at WT mice nerve terminals of the neurophypophysis (Fig. 2). 6/2/2018 Pim - Based on the known transmembrane topology of the protein, the "integral component of ... membrane" term was chosen.. Experimental description: METHODS Animals. Wild-type and Syt IV knockout mice (Syt4-/-) and Sprague-Dawley rats were anesthetized and decapitated according to procedures approved by the Animal Care and Use Committee of the University of Wisconsin. Syt IV knockout mice48 were provided by H. Herschman (University of California Los Angeles). Genotype was confirmed by PCR of tail-clip DNA
Gene products: Syt4

Annotated activities:
1. activity of Syt4 [PMID 19136969]
   occurs in: neuronal dense core vesicle membrane (part of hypothalamus) [PMID 19136969]